MNXR143349: RE3503

Reaction: (18R)-hydroxy-(5Z,8Z,11Z,14Z,16E)-eicosapentaenoate (MNXM730433) + O2 (MNXM735438) = 5,6-epoxy,18R-HEPE (MNXM739726) + H2O (WATER)
Mass and charge balanced.
Compounds:
- (18R)-hydroxy-(5Z,8Z,11Z,14Z,16E)-eicosapentaenoate (MNXM730433; chebi:90818), C20H29O3, charge -1, SMILES CC[C@@H](O)/C=C/C=C\C/C=C\C/C=C\C/C=C\CCCC(=O)[O-]
- O2 (MNXM735438; chebi:15379), O2, charge 0, SMILES O=O
- 5,6-epoxy,18R-HEPE (MNXM739726; biggM:CE7110), C20H27O4, charge -1, SMILES CCC(O)/C=C/C=C\C/C=C/C=C/C=C/C1OC1CCCC(=O)[O-]
- H2O (WATER; mnx:WATER), H2O, charge 0, SMILES [H]O[H]

The same reaction in each source database:
- BiGG RE3503C (RE3503): H2O H2O + 5,6-epoxy,18R-HEPE = O2 O2 + 18R-HEPE
- BiGG RE3503N (RE3503): H2O H2O + 5,6-epoxy,18R-HEPE = O2 O2 + 18R-HEPE
- VMH RE3503C: O2 + 18R-HEPE => Water + 5,6-epoxy,18R-HEPE
- VMH RE3503N: O2 + 18R-HEPE => Water + 5,6-epoxy,18R-HEPE
